Ortholog: L-glyceraldehyde 3-phosphate reductase
KEGG ortholog K19265
Symbol: gpr
EC: 1.1.1.-

[Functional classification]
KEGG Orthology (KO) > Not Included in Pathway or Brite > Unclassified: metabolism > Enzymes with EC numbers

[Genes in model organisms]
Escherichia coli K-12 MG1655: gpr

[Cross-references]
COG: COG0667

[References]
Desai KK and Miller BG. A metabolic bypass of the triosephosphate isomerase reaction. Biochemistry 47:7983-5 (2008) doi:10.1021/bi801054v
